Category: IG_Unknown_function;Unknown_function
Organism: Homo sapiens
Source: Almen2009, classes

Members (13):
F11R, KIRREL1, KIRREL2, KIRREL3, MILR1, SNHG28, TIGIT, VSIG1, VSIG2, VSIG4, VSIG8, VSTM1, VSTM2L